Organism: Homo sapiens

Regulation collected from pathway and interaction resources:
E2F4 (Transcription factor E2F4) regulates transcription of [this gene product] [HTRIdb; PMID 17531812]
Binding partners, no direction known: HSP90AA1 [HINT, InnateDB; PMID 18474241]; PDCD2L [HINT, IntAct; PMID 33961781, 28514442]; RARA [HPRD, Lit-BM-17; PMID 15604093, 25036637]; RARG [HPRD, Lit-BM-17; PMID 15604093, 25036637]

Intercellular roles and location: intracellular

Target: ITGB1BP2
Identifier: Q9UKP3
Protein name: Integrin beta-1-binding protein 2